PKP4: innate immunity interactions
Curated in InnateDB. Organism: Homo sapiens.

- Complex of 3 interactors (physical association). anti tag coimmunoprecipitation, kidney cell line, PMID 12370826
- PKP4 physically interacts with ERBB2IP (physical interaction). two hybrid, PMID 16203728; pull down, PMID 12047349; two hybrid, PMID 12047349; two hybrid, PMID 11711544; pull down, PMID 11821434; pull down, PMID 11711544
- TRIM23 interacts with PKP4 (physical association). two hybrid, PMID 25416956